Category: AAA ATPases
Organism: Homo sapiens
Source: HGNC, mainclass

Members (52):
- AFG2A, AFG2B, AFG3L2, ATAD1, ATAD2, ATAD2B, ATAD3A, ATAD3B, ATAD3C, ATAD5, BCS1L, CHTF18, CLPB, CLPP, CLPX, FIGN, FIGNL1, FIGNL2, IQCA1, KATNA1, KATNAL1, KATNAL2, LONP1, LONP2, MDN1, NSF, NVL, ORC1, ORC4, PEX1, PEX6, PSMC1, PSMC2, PSMC3, PSMC4, PSMC5, PSMC6, RFC1, RFC2, RFC3, RFC4, RFC5, RUVBL1, RUVBL2, SPAST, SPG7, TRIP13, VCP, VPS4A, VPS4B
- WRNIP1, YME1L1